Organism: Homo sapiens
Source: TRRUST v2
Content: regulatory links found by sentence-based text mining and checked by hand

Repressed targets (2):
- GCM1 (GCM transcription factor 1): PMID 23300953
- SLC8A3 (solute carrier family 8 member A3): PMID 16306395

Targets, direction not stated (1):
- TG (thyroglobulin): PMID 15181011

Transcription factor: KCNIP3 (potassium voltage-gated channel interacting protein 3)
